Caption: A) The schema shows domain organization of NOTCH protein (NOTCH1 shown). The extracellular domain of NOTCH receptor consists of multiple EGF repeats followed by the NRR (negative regulatory region), which consists of three LNR (Lin-12 and Notch repeats) domains and HD (heterodimerization domain). The intracellular domain of NOTCH receptor consists of a membrane proximal RAM (RBPJ associated molecule) domain, ANK (ankyrin repeats), and a C- terminal TAD (trans-activation domain) comprised of three NLS (nuclear localization sequences) and degron-containing PEST (rich in proline, glutamate, serine, and threonine) sequence.B) An overview of Notch1 signaling and proteolytic processing in the presence of SERCA inhibition. NOTCH1 receptor is a cell surface protein. In physiological condition interaction with the Notch ligand, such as JAG1-2 or Dll-4, initiates proteolytic cleavage at the extracellular site by a metalloprotease (TACE) followed by a γ-secretase (GSI) cleavage, resulting in the release of ICN1. ICN1 is then translocated into the nucleus where it interacts with CSL and recruits coactivators to form a transcription-activating complex. In the presence of NOTCH1 mutations, ICN1 is constitutively active and avoids activation through ligand interaction. Inhibition of the sarco/endoplasmic reticulum Ca2+ ATPase (SERCA) leads to alteration in NOTCH1 trafficking causing a loss of NOTCH1 proteins on the surface of the cells and an accumulation of full-length polypeptides on the endoplasmic reticulum/Golgi region. The consequent lack of TACE and GSI substrate causes a reduction in ICN1 level.
Paper: Therapeutic Targeting of Notch Signaling Pathway in Hematological Malignancies. Claudia Sorrentino, et al. Mediterr J Hematol Infect Dis. 2019;11(1):e2019037. PMC6613627, Figure 1
Pathway figure: A) The schema shows domain organization of NOTCH protein (NOTCH1 shown)
